# mediator of RNA polymerase II transcription subunit 21
KEGG ortholog K15152
Symbol: MED21, SRB7

[Functional classification]
* KEGG Orthology (KO) > Brite Hierarchies > Protein families: genetic information processing > Transcription machinery
* Transcription machinery > Eukaryotic type > RNA polymerase II system > Mediator complex > Middle

[Genes in model organisms]
* Homo sapiens (human): MED21
* Mus musculus (house mouse): Med21
* Drosophila melanogaster (fruit fly): MED21
* Caenorhabditis elegans (nematode): mdt-21
* Saccharomyces cerevisiae (budding yeast): SRB7
* Arabidopsis thaliana (thale cress): MED21
* Rattus norvegicus (rat): Med21
* Danio rerio (zebrafish): med21
* Schizosaccharomyces pombe (fission yeast): srb7
* Oryza sativa japonica (Japanese rice): 4344610

[References]
* Nevado J et al. hSrb7, an essential human Mediator component, acts as a coactivator for the thyroid hormone receptor. Mol Cell Endocrinol 222:41-51 (2004) doi:10.1016/j.mce.2004.05.003
